Pathway figure: Role of the eIF2A/ATF4 signaling pathway in the transcriptional activation of autophagy genes
Paper: The eIF2α/ATF4 pathway is essential for stress-induced autophagy gene expression. Wafa B’chir, et al. Nucleic Acids Res. 2013 Sep;41(16):7683-7699. PMC3763548, F8
Candidate Homo sapiens genes, from OCR of the figure and alias matching: EIF2A, ATF4, ATG10, GABARAP, ATG5, MAP1LC3B, ATG12, ATG3, BECN1, NBR1, ATG7, GABARAPL2

Caption: A model for the role of the eIF2α/ATF4 signaling pathway in the transcriptional activation of autophagy genes. The mode by which each gene is regulated is indicated in parenthesis. Three classes of autophagy genes have been identified according to their dependence on ATF4 and CHOP and the binding of these factors to the promoter.
